MNXR154511: Cysteine synthase (Thiosulfate)

Reaction: thiosulfate (MNXM1094289) + Reduced tryparedoxin (MNXM1094322) + O-acetyl-L-serine (MNXM418) = Oxidized tryparedoxin (MNXM1094321) + acetate (MNXM26) + sulfite (MNXM726339) + L-cysteine (MNXM738068)
Not balanced or not checked.

The same reaction in each source database:
- BiGG AHSERL5i (Cysteine synthase (Thiosulfate)): Acetate + L-Cysteine + H+ + Sulfite + Oxidized tryparedoxin X = O-Acetyl-L-serine + Thiosulfate + Reduced tryparedoxin XH2
